Reaction: L-Cysteine + O2 <-> 3-Sulfino-L-alanine (SABIO-RK)

Arabidopsis thaliana: cysteine dioxygenase (EC 1.13.11.20), PCO3 (Q1G3U6). Source: The plant cysteine oxidases from Arabidopsis thaliana are kinetically tailored to act as oxygen sensors (PMID 29848548).
  - L-Cysteine + O2 => 3-Sulfino-L-alanine; activated by L-Ascorbate; cofactor Fe2+; rate law Michaelis-Menten; recombinant; pH 8, 25 °C; Km(L-Cysteine) 0.00056 ± 6e-05 M, concentration(L-Ascorbate) 0.001 M, kcat 4.7 ± 0.17 s^-1, concentration(L-Cysteine) 1.563e-05 to 0.004 M, concentration(unknown compound) 1e-07 to 1e-06 M, Vmax 0.0001405 ± 5.167e-06 mol s^-1 g^-1, concentration(Fe2+) 2e-05 M
  - L-Cysteine + O2 => 3-Sulfino-L-alanine; activated by L-Ascorbate; cofactor Fe2+; rate law Michaelis-Menten; recombinant; pH 8, 25 °C; Vmax 0.00041 ± 1.2e-05 mol s^-1 g^-1, kcat 13.7 ± 0.4 s^-1, concentration(O2) 0 to 0.6, Km(O2) 0.111 ± 0.0097, concentration(L-Cysteine) 0.0028 M, concentration(L-Ascorbate) 0.001 M, Km(O2) 1.06e+04 ± 920 Pa, concentration(Fe2+) 2e-05 M
Arabidopsis thaliana: cysteine dioxygenase (EC 1.13.11.20), PCO2 (Q8LGJ5). Source: The plant cysteine oxidases from Arabidopsis thaliana are kinetically tailored to act as oxygen sensors (PMID 29848548).
  - O2 + L-Cysteine => 3-Sulfino-L-alanine; activated by L-Ascorbate; cofactor Fe2+; rate law Michaelis-Menten; recombinant; pH 8, 25 °C; concentration(L-Ascorbate) 0.001 M, Km(L-Cysteine) 9e-05 ± 1e-05 M, kcat 1.98 ± 0.04 s^-1, concentration(L-Cysteine) 1.563e-05 to 0.004 M, Vmax 5.75e-05 ± 1.333e-06 mol s^-1 g^-1, concentration(unknown compound) 1e-07 to 1e-06 M, concentration(Fe2+) 2e-05 M
  - O2 + L-Cysteine => 3-Sulfino-L-alanine; activated by L-Ascorbate; cofactor Fe2+; rate law Michaelis-Menten; recombinant; pH 8, 25 °C; concentration(L-Cysteine) 0.0005 M, concentration(O2) 0 to 0.6, Km(O2) 6570 ± 660 Pa, kcat 3.05 ± 0.09 s^-1, concentration(L-Ascorbate) 0.001 M, Km(O2) 0.0737 ± 0.0074, concentration(Fe2+) 2e-05 M, Vmax 9.267e-05 ± 2.833e-06 mol s^-1 g^-1
Arabidopsis thaliana: cysteine dioxygenase (EC 1.13.11.20), PCO1 (Q9LXG9). Source: The plant cysteine oxidases from Arabidopsis thaliana are kinetically tailored to act as oxygen sensors (PMID 29848548).
  - O2 + L-Cysteine => 3-Sulfino-L-alanine; activated by L-Ascorbate; cofactor Fe2+; rate law Michaelis-Menten; recombinant; pH 8, 25 °C; Km(L-Cysteine) 0.00024 ± 2e-05 M, concentration(L-Ascorbate) 0.001 M, kcat 4.18 ± 0.09 s^-1, concentration(Fe2+) 2e-05 M, concentration(unknown compound) 1e-07 to 1e-06 M, Vmax 0.000119 ± 2.667e-06 mol s^-1 g^-1, concentration(L-Cysteine) 1.563e-05 to 0.004 M
  - L-Cysteine + O2 => 3-Sulfino-L-alanine; activated by L-Ascorbate; cofactor Fe2+; rate law Michaelis-Menten; recombinant; pH 8, 25 °C; kcat 9.84 ± 0.45 s^-1, concentration(L-Cysteine) 0.00125 M, Km(O2) 0.157 ± 0.019, concentration(Fe2+) 2e-05 M, Vmax 0.00028 ± 1.267e-05 mol s^-1 g^-1, concentration(O2) 0 to 0.6, Km(O2) 1.52e+04 ± 1840 Pa, concentration(L-Ascorbate) 0.001 M
Arabidopsis thaliana: cysteine dioxygenase (EC 1.13.11.20), PCO5 (Q9LXT4). Source: The plant cysteine oxidases from Arabidopsis thaliana are kinetically tailored to act as oxygen sensors (PMID 29848548).
  - O2 + L-Cysteine => 3-Sulfino-L-alanine; activated by L-Ascorbate; cofactor Fe2+; rate law Allosteric feedback inhibition; recombinant; pH 8, 25 °C; concentration(L-Cysteine) 1.563e-05 to 0.004 M, Ki(L-Cysteine) 0.00378 ± 0.00103 M, Km(L-Cysteine) 0.00016 ± 3e-05 M, concentration(unknown compound) 1e-07 to 1e-06 M, Vmax 0.0002683 ± 2.517e-05 mol s^-1 g^-1, concentration(Fe2+) 2e-05 M, concentration(L-Ascorbate) 0.001 M, kcat 7.9 ± 0.74 s^-1
  - L-Cysteine + O2 => 3-Sulfino-L-alanine; activated by L-Ascorbate; cofactor Fe2+; rate law Michaelis-Menten; recombinant; pH 8, 25 °C; Km(O2) 0.0545 ± 0.0057, concentration(L-Cysteine) 0.0008 M, Vmax 0.0002917 ± 8.5e-06 mol s^-1 g^-1, kcat 8.59 ± 0.25 s^-1, concentration(O2) 0 to 0.6, concentration(Fe2+) 2e-05 M, concentration(L-Ascorbate) 0.001 M, Km(O2) 4830 ± 510 Pa
Arabidopsis thaliana: cysteine dioxygenase (EC 1.13.11.20), PCO4 (Q9SJI9). Source: The plant cysteine oxidases from Arabidopsis thaliana are kinetically tailored to act as oxygen sensors (PMID 29848548).
  - L-Cysteine + O2 => 3-Sulfino-L-alanine; activated by L-Ascorbate; cofactor Fe2+; rate law Allosteric feedback inhibition; recombinant; pH 8, 25 °C; kcat 31 ± 3.49 s^-1, concentration(unknown compound) 1e-07 to 1e-06 M, concentration(Fe2+) 2e-05 M, concentration(L-Cysteine) 1.563e-05 to 0.001 M, Ki(L-Cysteine) 0.00135 ± 0.00024 M, Km(L-Cysteine) 0.00069 ± 0.00011 M, concentration(L-Ascorbate) 0.001 M, Vmax 0.001057 ± 0.0001188 mol s^-1 g^-1
  - L-Cysteine + O2 => 3-Sulfino-L-alanine; activated by L-Ascorbate; cofactor Fe2+; rate law Michaelis-Menten; recombinant; pH 8, 25 °C; kcat 23.8 ± 0.9 s^-1, concentration(O2) 0 to 0.6, Km(O2) 1.65e+04 ± 1610 Pa, concentration(L-Ascorbate) 0.001 M, concentration(L-Cysteine) 0.001 M, concentration(Fe2+) 2e-05 M, Vmax 0.00081 ± 3.05e-05 mol s^-1 g^-1, Km(O2) 0.173 ± 0.0169
Bacillus cereus: cysteine dioxygenase (EC 1.13.11.20), BC_2617 (Q81CX4). Source: Identification and characterization of bacterial cysteine dioxygenases: a new route of cysteine degradation for eubacteria (PMID 16855246).
  - L-Cysteine + O2 => 3-Sulfino-L-alanine; cofactor Fe2+; rate law Substrate inhibition; recombinant; pH 6.1, 37 °C; specific enz. activity 7.333e-05 mol s^-1 g^-1, concentration(Fe2+) 0 to 0.0004 M, kcat/Km(L-Cysteine) 400 M^-1 s^-1, Km(L-Cysteine) 0.0057 M, kcat 2 s^-1, concentration(L-Cysteine) 0 to 0.01 M
Bacillus subtilis: cysteine dioxygenase (EC 1.13.11.20), cdoA (O32085). Source: Identification and characterization of bacterial cysteine dioxygenases: a new route of cysteine degradation for eubacteria (PMID 16855246).
  - L-Cysteine + O2 => 3-Sulfino-L-alanine; cofactor Fe2+; rate law Substrate inhibition; recombinant; pH 6.2, 37 °C; concentration(Fe2+) 0 to 0.0004 M, Km(L-Cysteine) 0.003 M, concentration(L-Cysteine) 0 to 0.01 M, specific enz. activity 1.667e-05 mol s^-1 g^-1, kcat/Km(L-Cysteine) 100 M^-1 s^-1, kcat 0.39 s^-1
Rattus norvegicus: cysteine dioxygenase (EC 1.13.11.20), Cdo1 (P21816). Source: Identification and characterization of bacterial cysteine dioxygenases: a new route of cysteine degradation for eubacteria (PMID 16855246).
  - O2 + L-Cysteine => 3-Sulfino-L-alanine; cofactor Fe2+; rate law Substrate inhibition; recombinant; pH 6.1, 37 °C; kcat/Km(L-Cysteine) 400 M^-1 s^-1, concentration(Fe2+) 0 to 0.0004 M, concentration(L-Cysteine) 0 to 0.01 M, Km(L-Cysteine) 0.0015 M, kcat 0.62 s^-1, specific enz. activity 2.333e-05 mol s^-1 g^-1
Rattus norvegicus: cysteine dioxygenase (EC 1.13.11.20), Cdo1 (P21816). Source: Rat liver cysteine dioxygenase (cysteine oxidase). Further purification, characterization, and analysis of the activation and inactivation (PMID 632231).
  - L-Cysteine + O2 => 3-Sulfino-L-alanine; tissue liver; cofactor Fe2+; rate law Michaelis-Menten; pH 9, 37 °C; Vmax 0.0007889 mol s^-1 g^-1, Km(L-Cysteine) 0.00067 M, concentration(L-Cysteine) 0 to 0.01 M
  - L-Cysteine + O2 => 3-Sulfino-L-alanine; tissue liver; cofactor Fe2+; rate law Michaelis-Menten; pH 9, 37 °C; Km(L-Cysteine) 0.00045 M, concentration(L-Cysteine) 0 to 0.01 M, Vmax 0.0007889 mol s^-1 g^-1
  - L-Cysteine + O2 => 3-Sulfino-L-alanine; tissue liver; inhibited by S-Methyl-L-cysteine; cofactor Fe2+; rate law Competitive inhibition; pH 9, 37 °C; Vmax 0.0007889 mol s^-1 g^-1, concentration(L-Cysteine) 0.01 M, Km(L-Cysteine) 0.00045 M, Ki(S-Methyl-L-cysteine) 0.00075 M, concentration(S-Methyl-L-cysteine) 0 to 0.001 M
  - O2 + L-Cysteine => 3-Sulfino-L-alanine; tissue liver; inhibited by D-Cysteine; cofactor Fe2+; rate law Competitive inhibition; pH 9, 37 °C; Km(L-Cysteine) 0.00045 M, Vmax 0.0007889 mol s^-1 g^-1, concentration(D-Cysteine) 0 to 0.001 M, Ki(D-Cysteine) 0.00024 M, concentration(L-Cysteine) 0.01 M
  - L-Cysteine + O2 => 3-Sulfino-L-alanine; tissue liver; inhibited by Cysteamine; cofactor Fe2+; rate law Competitive inhibition; pH 9, 37 °C; Km(L-Cysteine) 0.00045 M, Vmax 0.0007889 mol s^-1 g^-1, concentration(Cysteamine) 0 to 0.01 M, concentration(L-Cysteine) 0.01 M, Ki(Cysteamine) 0.0015 M
  - O2 + L-Cysteine => 3-Sulfino-L-alanine; tissue liver; inhibited by S-Carboxymethyl-L-cysteine; cofactor Fe2+; rate law Competitive inhibition; pH 9, 37 °C; concentration(L-Cysteine) 0.01 M, Km(L-Cysteine) 0.00045 M, concentration(S-Carboxymethyl-L-cysteine) 0 to 0.001 M, Vmax 0.0007889 mol s^-1 g^-1, Ki(S-Carboxymethyl-L-cysteine) 0.00075 M
  - L-Cysteine + O2 => 3-Sulfino-L-alanine; tissue liver; inhibited by S-Carboxyethyl-L-cysteine; cofactor Fe2+; rate law Competitive inhibition; pH 9, 37 °C; concentration(S-Carboxyethyl-L-cysteine) 0 to 0.001 M, Ki(S-Carboxyethyl-L-cysteine) 0.001 M, concentration(L-Cysteine) 0.01 M, Vmax 0.0007889 mol s^-1 g^-1, Km(L-Cysteine) 0.00045 M
Streptomyces coelicolor: cysteine dioxygenase (EC 1.13.11.20), SCO5772 (O50490). Source: Identification and characterization of bacterial cysteine dioxygenases: a new route of cysteine degradation for eubacteria (PMID 16855246).
  - L-Cysteine + O2 => 3-Sulfino-L-alanine; cofactor Fe2+; rate law Substrate inhibition; recombinant; pH 6.1, 37 °C; Km(L-Cysteine) 0.0038 M, concentration(L-Cysteine) 0 to 0.01 M, concentration(Fe2+) 0 to 0.0004 M, kcat/Km(L-Cysteine) 100 M^-1 s^-1, specific enz. activity 1.167e-05 mol s^-1 g^-1, kcat 0.3 s^-1
Streptomyces coelicolor: cysteine dioxygenase (EC 1.13.11.20), SCO3035 (Q9KZL0). Source: Identification and characterization of bacterial cysteine dioxygenases: a new route of cysteine degradation for eubacteria (PMID 16855246).
  - O2 + L-Cysteine => 3-Sulfino-L-alanine; cofactor Fe2+; rate law Substrate inhibition; recombinant; pH 6, 37 °C; specific enz. activity 1.333e-05 mol s^-1 g^-1, concentration(L-Cysteine) 0 to 0.01 M, concentration(Fe2+) 0 to 0.0004 M, Km(L-Cysteine) 0.0012 M, kcat 0.33 s^-1, kcat/Km(L-Cysteine) 300 M^-1 s^-1